Reaction: Diglyceride + H2O = Monoacylglycerol 2 + Rtotal c
Not balanced or not checked.
Compounds:
- Diglyceride (MNXM162267; biggM:dag_cho)
- H2O (WATER; mnx:WATER), H2O, charge 0, SMILES [H]O[H]
- Monoacylglycerol 2 (MNXM162766; biggM:mag_cho)
- Rtotal c (MNXM739608; biggM:Rtotal), CO2*, charge -1, SMILES [*]C(=O)[O-]

The same reaction in each source database:
- BiGG: H+ + Rtotal c + Monoacylglycerol 2 = H2O H2O + Diglyceride

Names: Lipase; Lipase, extracellular

Source identifiers: BiGG LPS2_cho, BiGG LPS2e_cho
MetaNetX MNXR138551
